MNXR181991: tetrahydrofolylpolyglutamate synthase

Reaction: 5,10-methylenetetrahydropteroyl tetra-L-glutamate + H(+) + ADP + phosphate = 5,10-methylenetetrahydropteroyl tri-L-glutamate + ATP + L-glutamate
Mass and charge balanced.
Compounds:
- 5,10-methylenetetrahydropteroyl tetra-L-glutamate (MNXM1103381; metacycM:CPD-12997), C35H39N10O15, charge -5, SMILES NC1=NC(=O)C2=C(NC[C@@H]3CN(C4=CC=C(C(=O)N[C@@H](CCC(=O)N[C@@H](CCC(=O)N[C@@H](CCC(=O)N[C@@H](CCC(=O)[O-])C(=O)[O-])C(=O)[O-])C(=O)[O-])C(=O)[O-])C=C4)CN23)N1
- H(+) (MNXM1; mnx:PROTON), H, charge 1, SMILES [H+]
- ADP (MNXM40333; chebi:456216), C10H12N5O10P2, charge -3, SMILES NC1=NC=NC2=C1N=CN2[C@@H]1O[C@H](COP(=O)([O-])OP(=O)([O-])[O-])[C@@H](O)[C@H]1O
- phosphate (MNXM9; chebi:43474), HO4P, charge -2, SMILES [H]OP(=O)([O-])[O-]
- 5,10-methylenetetrahydropteroyl tri-L-glutamate (MNXM1103531; metacycM:CPD-12996), C30H33N9O12, charge -4, SMILES NC1=NC(=O)C2=C(NC[C@@H]3CN(C4=CC=C(C(=O)N[C@@H](CCC(=O)N[C@@H](CCC(=O)N[C@@H](CCC(=O)[O-])C(=O)[O-])C(=O)[O-])C(=O)[O-])C=C4)CN23)N1
- ATP (MNXM3; chebi:30616), C10H12N5O13P3, charge -4, SMILES NC1=NC=NC2=C1N=CN2[C@@H]1O[C@H](COP(=O)([O-])OP(=O)([O-])OP(=O)([O-])[O-])[C@@H](O)[C@H]1O
- L-glutamate (MNXM741173; chebi:29985), C5H8NO4, charge -1, SMILES [NH3+][C@@H](CCC(=O)[O-])C(=O)[O-]
EC numbers: 6.3.2.17 (tetrahydrofolate synthase)

The same reaction in each source database:
- ModelSEED rxn36719 (tetrahydrofolylpolyglutamate synthase; FOLYLPOLYGLUTAMATESYNTH-RXN.c.metaexp.CPD-12996_CPD-12997; FPGS; N10-formyltetrahydropteroyldiglutamate synthetase; folate polyglutamate synthetase; folylpoly(gamma-glutamate) synthase; folylpoly-gamma-glutamate synthase; folylpoly-gamma-glutamate synthetase-dihydrofolate synthetase; folylpolyglutamate synthase; folylpolyglutamate synthetase; folylpolyglutamyl synthetase; formyltetrahydropteroyldiglutamate synthetase; tetrahydrofolate synthase; tetrahydrofolate:L-glutamate gamma-ligase (ADP-forming); tetrahydropteroyl-[gamma-Glu]n:L-glutamate gamma-ligase (ADP-forming); tetrahydropteroyl-gamma-polyglutamate:L-glutamate gamma-ligase (ADP-forming)): ATP + L-Glutamate + 5,10-methylenetetrahydropteroyl tri-L-glutamate = ADP + Phosphate + H+ + 5,10-methylenetetrahydropteroyl tetra-L-glutamate
- ModelSEED rxn36721 (tetrahydrofolylpolyglutamate synthase; FOLYLPOLYGLUTAMATESYNTH-RXN.d.metaexp.CPD-12996_CPD-12997; FPGS; N10-formyltetrahydropteroyldiglutamate synthetase; folate polyglutamate synthetase; folylpoly(gamma-glutamate) synthase; folylpoly-gamma-glutamate synthase; folylpoly-gamma-glutamate synthetase-dihydrofolate synthetase; folylpolyglutamate synthase; folylpolyglutamate synthetase; folylpolyglutamyl synthetase; formyltetrahydropteroyldiglutamate synthetase; tetrahydrofolate synthase; tetrahydrofolate:L-glutamate gamma-ligase (ADP-forming); tetrahydropteroyl-[gamma-Glu]n:L-glutamate gamma-ligase (ADP-forming); tetrahydropteroyl-gamma-polyglutamate:L-glutamate gamma-ligase (ADP-forming)): ATP + L-Glutamate + 5,10-methylenetetrahydropteroyl tri-L-glutamate = ADP + Phosphate + H+ + 5,10-methylenetetrahydropteroyl tetra-L-glutamate
- ModelSEED rxn36723 (tetrahydrofolylpolyglutamate synthase; FOLYLPOLYGLUTAMATESYNTH-RXN.m.metaexp.CPD-12996_CPD-12997; FPGS; N10-formyltetrahydropteroyldiglutamate synthetase; folate polyglutamate synthetase; folylpoly(gamma-glutamate) synthase; folylpoly-gamma-glutamate synthase; folylpoly-gamma-glutamate synthetase-dihydrofolate synthetase; folylpolyglutamate synthase; folylpolyglutamate synthetase; folylpolyglutamyl synthetase; formyltetrahydropteroyldiglutamate synthetase; tetrahydrofolate synthase; tetrahydrofolate:L-glutamate gamma-ligase (ADP-forming); tetrahydropteroyl-[gamma-Glu]n:L-glutamate gamma-ligase (ADP-forming); tetrahydropteroyl-gamma-polyglutamate:L-glutamate gamma-ligase (ADP-forming)): ATP + L-Glutamate + 5,10-methylenetetrahydropteroyl tri-L-glutamate = ADP + Phosphate + H+ + 5,10-methylenetetrahydropteroyl tetra-L-glutamate
